Pathway: 1-deoxy-D-xylulose 5-phosphate biosynthesis
Organism: Cereibacter sphaeroides (strain ATCC 17023 / DSM 158 / JCM 6121 / CCUG 31486 / LMG 2827 / NBRC 12203 / NCIMB 8253 / ATH 2.4.1.) (Rhodobacter sphaeroides)

Class: Metabolic intermediate biosynthesis

Sub-pathway: 1-deoxy-D-xylulose 5-phosphate from D-glyceraldehyde 3-phosphate and pyruvate
Step 1 of 1: 1-deoxy-D-xylulose-5-phosphate synthase 1, gene dxs1 (RHOS4_18580), UniProt Q3J1A8, EC 2.2.1.7
  D-glyceraldehyde 3-phosphate + pyruvate + H(+) = 1-deoxy-D-xylulose 5-phosphate + CO2 [RHEA:12605]
  Cofactors: Mg(2+), thiamine diphosphate
  Evidence for the pathway: by sequence model
Step 1 of 1: 1-deoxy-D-xylulose-5-phosphate synthase 2, gene dxs2 (RHOS4_27500), UniProt Q3IYR6, EC 2.2.1.7
  D-glyceraldehyde 3-phosphate + pyruvate + H(+) = 1-deoxy-D-xylulose 5-phosphate + CO2 [RHEA:12605]
  Cofactors: Mg(2+), thiamine diphosphate
  Evidence for the pathway: by sequence model
